CCR7
Type: protein
Organism: Homo sapiens
Identifier: P32248
Protein name: C-C chemokine receptor type 7

Targets:
1. CCR7 up-regulates Metastasis (phenotype) (indirect). PMID 18319253
2. CCR7 up-regulates the activity of ARRB2 by relocalization. PMID 15054093